Membrane-derived-oligosaccharide 6-(glycerophospho)-D-glucose (cpd12625) in ModelSEED biochemistry

Synonyms: derived-oligosaccharide 6-(glycerophospho)-D-glucose

KEGG C04809

Formed in:
- Phosphatidylglycerol + Membrane-derived-oligosaccharide D-glucose <=> 1,2-Diacyl-sn-glycerol + Membrane-derived-oligosaccharide 6-(glycerophospho)-D-glucose (rxn06715, EC 2.7.8.20)
- Phosphatidylglycerol + Membrane-derived-oligosaccharide D-glucose <=> Membrane-derived-oligosaccharide 6-(glycerophospho)-D-glucose + 1,2-Diacyl-sn-glycerol (rxn39468)